Polysaccharide and central carbon metabolism pathways of S
Fungal-fungal interaction between Sanghuangporus vaninii and its endophytic Fusarium solani rewires host secondary metabolism to boost bioactive metabolite production. Yanjun Ma, et al. Microb Cell Fact. 2026;25(NA). PMC13214342, F13

Schematic of polysaccharide and central carbon metabolism pathways of S. vaninii MF5 induced by F. solani MF20 based on KEGG annotation, highlighting DEGs (red: up-regulated; blue: down-regulated; |log2FC| ≥ 1, adjusted p < 0.05) and altered sugar-related metabolites (VIP > 1, p < 0.05, |FC| > 1). Transcriptomic and metabolomic data were obtained from six biological replicates per group
